# TFRC
Organism: Homo sapiens

Complexes listed under this subunit:
1. TFRC x2, FTH1 x24 [PDB; PDB:6gsr, PDB:6h5i]
2. HT_SC_Cluster308: UBA6, TFRC, UBA1, UBA7, TFR2, NAALADL1, NAALAD2, CPQ [Compleat]
3. TFRC x8 [PDB; PDB:6wrw, PDB:6y76, PDB:6wrx, PDB:6wrv, PDB:6okd, PDB:6w3h, PDB:2nsu, PDB:1cx8]
4. TF-TFRC complex: TFRC x2, TF x2 [CORUM, KEGG-MEDICUS, PDB; PMID 14980223; PDB:3s9l, PDB:3s9n, PDB:1suv, PDB:3s9m]